# ecopipam
Type: synthetic organic

Targets:
D1 receptor [DRD1] (antagonist, family selective; pKi 8.3; human; PMID 7862709)
D5 receptor [DRD5] (antagonist, family selective; pKi 8.3; human; PMID 1826762)